Pathway figure: Phosphatase and Tensin Homologue deleted on Chromosome 10: Extending its PTENtacles
Paper: Phosphatase and Tensin Homologue deleted on Chromosome 10: Extending its PTENtacles. Bangyan L. Stiles. Int J Biochem Cell Biol. ;41(4):757-761. PMC2940266, F1
Possible Homo sapiens genes, matched automatically to the figure's text: PTEN, PDK1, BAD, MTOR, MDM2, GSK3A, GSK3B

Caption: PTEN is the lipid phosphatase that negatively regulates the PI3K signaling pathway. PI3K is induced as a result of receptor binding and activation of receptor tyrosine kinase (RTK). PI3K phosphorylates the membrane lipid PIP2 to form PIP3. PTEN, the lipid phosphatase removes the phosphate and reduce PIP3 levels in the cell. By this action, PTEN blocks the receptor binding signal from propagating downstream. These downstream signals include a number of kinases that contain the pleckstrin homology (PH) domain such as PDK1 and AKT as well as others. Binding of PIP3 to the PH domain allows the exposure of residues on AKT that is critically needed for its activation. Binding of PIP3 to the PH domain also adds lipid moiety to the molecules and allows their association with membranes. The phosphorylation of AKT by PDK1 leads to its full activation. AKT, a proto-oncoprotein when activated acts as a central control for proliferation, cell survival, translation, cell size, and cell metabolism. AKT, being a serine/threonine kinase directly phosphorylates and regulates the molecules involved in these processes. Phosphorylation of GSK3α/β blocks their inhibitor activity on glycogen synthase and β-catenin. Phosphorylation of TSC2 blocks its ability to inhibit mTOR, thus allowing the downstream translational events to propagate. A prominent function of AKT on cell survival is mediate by its direct phosphorylation and negative regulation on caspases 3 and 9 as well as BAD, a proapoptosis factor. Phosphorylation of the forkhead transcription factor FOXO blocks the ligand dependent cell death as well as having an effect on cell proliferation. Phosphorylation of MDM2 by AKT leads to its cytoplasmic translocation and thus blocks its effects on p53 degradation. This is believed to be one of the mechanisms for PTEN and p53 to interact. AKT also has direct effect on cell cycle regulators like p21, p27 and cyclin D.
